Correlations between differentially expressed miRNAs and MAPK pathways related to SCIRI.(A) Map of predicted miRNA-target genes in the MAPK signaling pathway; mapped genes are indicated by pink rectangles
MicroRNA regulatory pattern in spinal cord ischemia-reperfusion injury. Zhi-Gang Liu, et al. Neural Regen Res. 2020 Nov;15(11):2123-2130. PMC7716024, F4

Potential correlations between differentially expressed miRNAs and MAPK pathways related to SCIRI.(A) Map of predicted miRNA-target genes in the MAPK signaling pathway; mapped genes are indicated by pink rectangles. (B) Detailed putative miRNA regulatory pattern in the MAPK/ERK1/2 signaling pathway. (C) Detailed putative miRNA regulatory pattern in the MAPK/p38 signaling pathway. (D) Detailed putative miRNA regulatory pattern in the MAPK/JNK signaling pathway. ERK: Extracellular-signal-related kinase; JNK: c-Jun N-terminal kinase; MAPK: mitogen-activated protein kinase; SCIRI: spinal cord ischemia-reperfusion injury.
